Drug: Rebamipide (JP18/INN)
KEGG drug D01121
Also called: Mucosta (TN)

## Properties
* Formula: C19H15ClN2O4
* Exact mass: 370.072
* Mol weight: 370.7864

## Efficacy
* Anti-ulcerative, Mucin production accelerator

## Metabolism
* Enzyme: CYP3A4

## Class
* Gastrointestinal agent
* DG01975  Agents for peptic ulcer
* DG02008  Gastric mucosal protectant
* Metabolizing enzyme substrate
* DG01633  CYP3A/CYP3A4 substrate
* DG02913  CYP3A4 substrate

## Classification
* Anatomical Therapeutic Chemical (ATC) classification > A ALIMENTARY TRACT AND METABOLISM > A02 DRUGS FOR ACID RELATED DISORDERS > A02B DRUGS FOR PEPTIC ULCER AND GASTRO-OESOPHAGEAL REFLUX DISEASE (GORD) > A02BX Other drugs for peptic ulcer and gastro-oesophageal reflux disease (GORD) > A02BX14 Rebamipide
* Therapeutic category of drugs in Japan > 1  Agents affecting nervous system and sensory organs > 13  Agents affecting sensory organs > 131  Ophthalmic agents > 1319  Others
* Therapeutic category of drugs in Japan > 2  Agents affecting individual organs > 23  Digestive organ agents > 232  Peptic ulcer agents > 2329  Others
* Drug groups > Gastrointestinal agent > DG01975  Agents for peptic ulcer > DG02008  Gastric mucosal protectant
* Drug groups > Metabolizing enzyme substrate > DG01633  CYP3A/CYP3A4 substrate > DG02913  CYP3A4 substrate
* Drugs listed in the Japanese Pharmacopoeia > Chemicals
* Drug metabolizing enzymes and transporters [br08309.html] > Drug metabolizing enzymes

## Comment
* Therapeutic category: 1319 2329
* ATC code: A02BX14
* Product: D01121<JP>

## Cross-references
* CAS: 111911-87-6
* PubChem: 7848184
* ChEBI: 32090 93814
* LigandBox: D01121
